reactive oxygen species degradation
Source: HumanCyc, through Pathway Commons. Organism: Homo sapiens.
The pairs below are inferred automatically from reactions and complexes. Any citations are for those, not for the pair itself.

Network:
- Each of mercury(2+), copper(2+), zinc(2+) affects GPX3 [PMID 3619451, 3668526].
- selenium atom affects GPX1 [PMID 4736708, 5549561, 8204670].
- SOD1 catalyses a step that precedes the step catalysed by CAT [PMID 1332049, 1657986, 2853161, 3889846, 8769411, 10666617 and 6 more]; GPX1 [PMID 807573, 1904126, 2853161, 3457020, 3532102, 5389100 and 12 more]; GPX2 [PMID 807573, 1332049, 1904126, 2853161, 3457020, 3532102 and 14 more]; GPX3 [PMID 2853161, 3619451, 3668526]; GPX5, GPX6, GPX8 [PMID 2853161]; GPX7 [PMID 2853161, 22157330].
- SOD2 catalyses a step that precedes the step catalysed by CAT [PMID 1657986, 3755525, 9376114, 10334867, 10666617, 12649272 and 1 more]; GPX1 [PMID 1668270, 2071038, 5549561, 7021796, 8204670, 8428933 and 23 more]; GPX2 [PMID 8428933, 10334867, 10464329, 11297530, 12538496, 16162655 and 6 more]; GPX3 [PMID 3619451, 3668526, 10334867]; GPX5, GPX6, GPX8 [PMID 10334867]; GPX7 [PMID 10334867, 22157330].
- SOD3 catalyses a step that precedes the step catalysed by CAT [PMID 10666617, 12872997, 16087389]; GPX1 [PMID 5549561, 8204670, 16087389]; GPX2 [PMID 8428933, 16087389]; GPX3 [PMID 3476950, 3619451, 3668526, 3693360, 6961438, 7172448 and 6 more]; GPX5 [PMID 3619451, 3693360, 6961438, 7172448, 9639555, 16087389 and 2 more]; GPX6 [PMID 3476950, 3619451, 3693360, 6961438, 7172448, 9228011 and 5 more]; GPX7 [PMID 16087389, 22157330]; GPX8 [PMID 16087389].
- hydrogen peroxide is consumed under control of CAT [PMID 1657986, 1999334, 3755525, 8769411, 10656833, 10666617 and 6 more]; GPX1 [PMID 807573, 3457020, 5549561, 8204670, 8428933, 10833429 and 10 more]; GPX2 [PMID 807573, 3457020, 8428933, 15802613, 16401067, 17015272 and 4 more]; GPX3 [PMID 3619451, 3668526, 3693360, 9639555, 18936159, 19219623]; GPX5, GPX6 [PMID 3619451, 3693360, 9639555, 18936159, 19219623]; GPX7 [PMID 21215271, 22157330, 23454490]; GPX8 [PMID 21215271, 23454490].
- superoxide is consumed under control of SOD1 [PMID 1332049, 1904126, 2853161, 3532102, 3889846, 5389100 and 6 more]; SOD2 [PMID 1668270, 2071038, 7021796, 8663465, 9369223, 9376114 and 12 more]; SOD3 [PMID 3476950, 6961438, 7172448, 9228011, 12126755, 16087389].
- glutathionate(1-) is consumed under control of GPX1 [PMID 807573, 2501828, 3457020, 5549561, 6816802, 8204670 and 7 more]; GPX2 [PMID 807573, 2501828, 3457020, 6816802, 8428933, 10549853 and 8 more]; GPX3 [PMID 3619451, 3668526]; GPX5, GPX8; GPX6 [PMID 3619451]; GPX7 [PMID 22157330].
- hydrogen peroxide is used to produce dioxygen, water [PMID 1657986, 1999334, 3755525, 9395452, 10656833, 12054464 and 2 more]; hydroxide, hydroxyl [PMID 199619, 6094553, 8299992, 8942986, 17074761, 17102132 and 1 more]; iron(3+) [PMID 199619, 8299992, 8942986, 17074761, 17102132]; glutathione disulfide(2-) [PMID 807573, 3457020, 3619451, 3693360, 8428933, 9639555 and 16 more].
- superoxide is used to produce hydrogen peroxide [PMID 166094, 199619, 210504, 1332049, 1668270, 1904126 and 25 more].
- iron(2+) is used to produce hydroxide, hydroxyl [PMID 199619, 8299992, 8942986, 17074761, 17102132]; iron(3+) [PMID 199619, 2154449, 8299992, 8695634, 8942986, 9162052 and 8 more].
- glutathionate(1-) is used to produce glutathione disulfide(2-) [PMID 31912, 237878, 807573, 932033, 1569062, 2501828 and 29 more].
- CAT controls production of dioxygen, water [PMID 1657986, 1999334, 3755525, 10656833, 10666617, 12054464 and 3 more].
- GPX1 controls production of glutathione disulfide(2-) [PMID 807573, 2501828, 3457020, 5549561, 6816802, 8204670 and 13 more].
- GPX2 controls production of glutathione disulfide(2-) [PMID 807573, 2501828, 3457020, 6816802, 8428933, 10549853 and 8 more].
- GPX3 controls production of glutathione disulfide(2-) [PMID 3619451, 3668526, 3693360, 9639555, 18936159, 19219623].
- Each of GPX5, GPX6 controls production of glutathione disulfide(2-) [PMID 3619451, 3693360, 9639555, 18936159, 19219623].
- GPX7 controls production of glutathione disulfide(2-) [PMID 22157330].
- GPX8 controls production of glutathione disulfide(2-).
- SOD1 controls production of hydrogen peroxide [PMID 1332049, 1904126, 2853161, 3532102, 3889846, 5389100 and 7 more].
- SOD2 controls production of hydrogen peroxide [PMID 1668270, 2071038, 7021796, 8663465, 9369223, 9376114 and 15 more].
- SOD3 controls production of hydrogen peroxide [PMID 3476950, 6961438, 7172448, 9228011, 12126755, 16087389].
- hydrogen peroxide reacts with iron(2+) [PMID 199619, 8299992, 8942986, 17074761, 17102132]; glutathionate(1-) [PMID 807573, 3457020, 3619451, 8428933, 12427732, 15802613 and 6 more].

Genes (11): CAT, GPX1, GPX2, GPX3, GPX5, GPX6, GPX7, GPX8, SOD1, SOD2, SOD3
Small molecules (14): copper(2+); dioxygen; glutathionate(1-); glutathione disulfide(2-); hydrogen peroxide; hydroxide; hydroxyl; iron(2+); iron(3+); mercury(2+); selenium atom; superoxide; water; zinc(2+)